Glycan: (GlcNAc)1 (LRha)3 (*)2
KEGG glycan G12734

[Properties]
* Composition: (GlcNAc)1 (LRha)3 (*)2

[Comment]
* The O-acetyl group is probably located at position 2 of the 3-substituted alphaa-L-Rha p.

[Cross-references]
* GlyTouCan: G94824VR
* JCGGDB: JCGG-STR016717

[References]
* Galbraith L et al. Structure of the O-specific polysaccharide from Burkholderia pickettii strain NCTC 11149. Carbohydr Res 282:263-9 (1996) PMID:8901090
